Pathway figure: Metabolic pathway of tryptophan (Trp)
Paper: Uremic toxins mediate kidney diseases: the role of aryl hydrocarbon receptor. Hongyan Xie, et al. Cell Mol Biol Lett. 2024;29(NA). PMC10943832, F2
Text mining of the figure suggests these Homo sapiens genes: HAAO, KYNU, AFMID, CYP2E1

Caption: Metabolic pathway of tryptophan (Trp). Trp is mainly degraded through three known metabolic pathways that can be initiated by the host, plant or microbiota. These include the KYN pathway (90–95% of Trp), serotonin pathway (1–2% of Trp) and indolic pathway (4–6% of Trp). Several compounds, including indoxyl sulfate (IS), kynurenine (KYN), kynurenic acid (KYNA), and indole-3-acetic acid (IAA), are recognized as uremic toxins and are marked with blue boxes. The compound acting as AhR ligands is marked with an asterisk (*)
